Pathway figure: Salt stress‐activated MKK5‐MPK3/6‐ARR1/10/12 signaling module to mediate plant growth response to salinity
Paper: MPK3/6‐induced degradation of ARR1/10/12 promotes salt tolerance in Arabidopsis . Zhenwei Yan, et al. EMBO Rep. 2021 Oct 5;22(10):e52457. PMC8490985, F11

Caption: Under normal growth conditions, MPK3/6 are less active and ARR1/10/12 maintains optimal cytokinin response to control plant growth and development. Exposing plants to high salinity activates MPK3/6, which interact with and phosphorylate ARR1/10/12. Phosphorylated ARR1/10/12 are degraded through the 26S proteasome‐dependent pathway, eventually repressing the cytokinin response and leading to growth inhibition. X represents inhibited signaling or process.
